RHEA:71867: glycodeoxycholate(out) = glycodeoxycholate(in)

Left side:
- glycodeoxycholate (outside): CHEBI:82982; formula C26H42NO5, charge -1; SMILES C[C@H](CCC(=O)NCC(=O)[O-])[C@H]1CC[C@H]2[C@@H]3CC[C@@H]4C[C@H](O)CC[C@]4(C)[C@H]3C[C@H](O)[C@]12C
Right side:
- glycodeoxycholate (inside): CHEBI:82982; formula C26H42NO5, charge -1; SMILES C[C@H](CCC(=O)NCC(=O)[O-])[C@H]1CC[C@H]2[C@@H]3CC[C@@H]4C[C@H](O)CC[C@]4(C)[C@H]3C[C@H](O)[C@]12C
Reaction SMILES (left to right): [H][C@]12CC[C@]3([H])[C@]([H])(C[C@H](O)[C@@]4(C)[C@@]3([H])CC[C@]4([H])[C@H](C)CCC(=O)NCC(=O)[O-])[C@@]1(C)CC[C@@H](O)C2>>[H][C@]12CC[C@]3([H])[C@]([H])(C[C@H](O)[C@@]4(C)[C@@]3([H])CC[C@]4([H])[C@H](C)CCC(=O)NCC(=O)[O-])[C@@]1(C)CC[C@@H](O)C2
Status: approved, transport across a membrane, chemically balanced.

Enzymes curated in Swiss-Prot (13 proteins, 7 organisms):
- Mus musculus (Mouse): Slc51b, Organic solute transporter subunit beta (Q80WK2; experimental; PMID:16317684); Slc51a, Organic solute transporter subunit alpha (Q8R000; experimental; PMID:16317684); Slco1a5, Solute carrier organic anion transporter family member 1A5 (Q91YY5; by similarity)
- Rattus norvegicus (Rat): Slco1a5, Solute carrier organic anion transporter family member 1A5 (O88397; experimental; PMID:11093941)
- Bos taurus (Bovine): SLC51B, Organic solute transporter subunit beta (A0JNM1; by similarity); SLC51A, Organic solute transporter subunit alpha (Q3T124; by similarity)
- Danio rerio (Zebrafish) (Brachydanio rerio): slc51a, Organic solute transporter subunit alpha (Q66I08; by similarity)
- Homo sapiens (Human): SLCO1A2, Solute carrier organic anion transporter family member 1A2 (P46721; by similarity); SLC51A, Organic solute transporter subunit alpha (Q86UW1; by similarity); SLC51B, Organic solute transporter subunit beta (Q86UW2; by similarity)
- Leucoraja erinaceus (Little skate) (Raja erinacea): slc51b, Organic solute transporter subunit beta (Q90YM4; by similarity); slc51a, Organic solute transporter subunit alpha (Q90YM5; by similarity)
- Xenopus tropicalis (Western clawed frog) (Silurana tropicalis): slc51a, Organic solute transporter subunit alpha (A9ULC7; by similarity)

Literature: PMID:11093941, PMID:16317684
